An enzyme

[Reaction]
* beta-D-4-deoxy-Delta4-GlcAp-(1->3)-beta-D-GalNAc6S + H2O = 5-dehydro-4-deoxy-D-glucuronate + N-acetyl-beta-D-galactosamine-6-O-sulfate

[Reactions in KEGG]
* 4-Deoxy-beta-D-gluc-4-enuronosyl-(1,3)-N-acetyl-D-galactosamine 6-sulfate + H2O <=> 5-Dehydro-4-deoxy-D-glucuronate + N-Acetyl-D-galactosamine 6-sulfate (R10867)

[Substrates]
* beta-D-4-deoxy-Delta4-GlcAp-(1->3)-beta-D-GalNAc6S; H2O

[Products]
* 5-dehydro-4-deoxy-D-glucuronate; N-acetyl-beta-D-galactosamine-6-O-sulfate

The enzyme described above: unsaturated chondroitin disaccharide hydrolase
EC 3.2.1.180
Class: Hydrolases > Glycosylases > Glycosidases, i.e. enzymes that hydrolyse O- and S-glycosyl compounds
Systematic name: beta-D-4-deoxy-Delta4-GlcAp-(1->3)-beta-D-GalNAc6S hydrolase
Also called: UGL (ambiguous); unsaturated glucuronyl hydrolase (ambiguous)

[Comment]
* The enzyme releases 4-deoxy-4,5-didehydro D-glucuronic acid or 4-deoxy-4,5-didehydro L-iduronic acid from chondroitin disaccharides, hyaluronan disaccharides and heparin disaccharides and cleaves both glycosidic (1->3) and (1->4) bonds. It prefers the sulfated disaccharides to the unsulfated disaccharides.

[Orthologs]
* unsaturated chondroitin disaccharide hydrolase (ugl, K18581)

[History]
* EC 3.2.1.180 created 2011

[References]
* Maruyama Y et al. Substrate specificity of streptococcal unsaturated glucuronyl hydrolases for sulfated glycosaminoglycan. J Biol Chem 284:18059-69 (2009) PMID:19416976
* Nakamichi Y et al. Structural determinants in streptococcal unsaturated glucuronyl hydrolase for recognition of glycosaminoglycan sulfate groups. J Biol Chem 286:6262-71 (2011) PMID:21147778
